Reaction: isoscopoletin = scoparone + a demethylated methyl acceptor
Not balanced or not checked.
Compounds:
- isoscopoletin (MNXM58306; chebi:81484), C10H8O4, charge 0, SMILES COC1=C(O)C=C2C=CC(=O)OC2=C1
- scoparone (MNXM81646; chebi:9055), C11H10O4, charge 0, SMILES COC1=C(OC)C=C2OC(=O)C=CC2=C1
- a demethylated methyl acceptor (MNXM96057; metacycM:Demethylated-methyl-acceptors), H4*, charge 0, SMILES [H][*]([H])([H])[H]

The same reaction in each source database:
- ModelSEED: Isoscopoletin = Scoparone + Demethylated-methyl-acceptors

Names: RXN-9271.c

Source identifiers: ModelSEED rxn28472
MetaNetX MNXR178333
